Organism: Desulfomicrobium baculatum DSM 4028
Source: RegPrecise 3
Regulator type: Transcription factor
Regulation mode: activator
Size: 3 genes in 1 operons
Method: comparative genomics reconstruction; positions are relative to the first gene's start codon

Regulated operons:
Operon pspA-pspB-pspC
  Site: TGTGGTTTCCATCACCAAT at -180 (score 4.9)
  pspA (Dbac_1225): phage shock protein A
  pspB (Dbac_1224): phage shock protein B
  pspC (Dbac_1223): phage shock protein C

Regulon: PspF regulon
Biological process: Phage shock response
Effector: PspA regulatory protein
Regulator family: Fis
Regulator locus tag: Dbac_1226
Regulog: PspF - Desulfovibrionales
